flagellar basal-body rod modification protein FlgD flagellar hook cap (scaffold) (flgD, PA1079)

Organism: Pseudomonas aeruginosa PAO1
Location: Extracellular
Specific function: protein complex scaffold

Gene Ontology
Component: bacterial-type flagellum hook
Function: protein complex scaffold